Pathway figure: Targeting alterations in the RAF-MEK pathway
Paper: Targeting alterations in the RAF-MEK pathway. Rona Yaeger, et al. Cancer Discov. ;9(3):329-341. PMC6397699, F1
Candidate Homo sapiens genes, from OCR of the figure and alias matching: HRAS, KRAS, NRAS, MAPK3, MAPK1

Caption: Schema showing the effect of “activator” versus “amplifier” mutants in the MAPK pathway. Activator alterations lead to constitutive MAPK signaling through ERK activation that is independent of upstream pathway activity. Activator mutants strongly activate ERK and lead to negative feedback suppression of upstream signaling. Amplifier mutants augment the downstream signal to ERK and commonly co-occur with other activating mutations upstream in the pathway. They lead to modest activation of ERK and consequently cause minimal negative feedback inhibition of upstream signaling.
